L10_leader regulon
Clostridium kluyveri DSM 555, RegPrecise 3

Biological process: Ribosome biogenesis
Regulator family: RF00557
Regulog: L10_leader - Clostridiaceae
Regulator type: RNA regulatory element
Size: 2 genes in 1 operons
Method: comparative genomics reconstruction; positions are relative to the first gene's start codon

Regulated operons:
Operon rplJ-rplL
  Element: TTGAATAAGTATATT... at -128 (score 55.8)
  rplJ (CKL_0214): LSU ribosomal protein L10p (P0)
  rplL (CKL_0215): LSU ribosomal protein L7/L12 (P1/P2)
